Type: protein
Organism: Homo sapiens

Curated causal relations that act on it:
- ARPP19 (cAMP-regulated phosphoprotein 19) down-regulates the activity of [this protein] by binding; regulator modified by phosphorylation:Ser62.
  Evidence (PMID 21164014; in vitro): We identified cyclic adenosine monophosphate–regulated phosphoprotein 19 (Arpp19) and -Endosulfine as two substrates of Gwl that, when phosphorylated by this kinase, associate with and inhibit PP2A, thus promoting mitotic entry.
- ENSA (Alpha-endosulfine) down-regulates the activity of [this protein] by binding; regulator modified by phosphorylation:Ser67.
  Evidence (PMID 21164014; in vitro): We identified cyclic adenosine monophosphate–regulated phosphoprotein 19 (Arpp19) and -Endosulfine as two substrates of Gwl that, when phosphorylated by this kinase, associate with and inhibit PP2A, thus promoting mitotic entry.

Regulated entity: PPP2R2D
Identifier: Q66LE6
Protein name: Serine/threonine-protein phosphatase 2A 55 kDa regulatory subunit B delta isoform